Kinetic measurements of one enzymatic reaction
Fortunella crassifolia: 2-hydroxyflavanone C-glucosyltransferase (EC 2.4.1.360), UGT708G1 (A0A224AM54). Source: C-Glycosyltransferases catalyzing the formation of di-C-glucosyl flavonoids in citrus plants (PMID 28370711).
  - forward direction

Reaction: UDPglucose + Phloretin 3'-C-beta-D-glucoside <-> UDP + Phloretin 3',5'-di-C-glucoside (SABIO-RK)